teichuronic acid biosynthesis (B. subtilis 168) (MetaCyc pathway; reactions matched in BKMS-react)

- UDP-glucose 4-epimerase (EC 5.1.3.2) [Homo sapiens GALE; Mus musculus Gale; Saccharomyces cerevisiae S288C GAL10; Escherichia coli K-12 galE; Arabidopsis thaliana UGE1, UGE2, UGE3, UGE4, UGE5; Bacillus subtilis subsp. subtilis str. 168 galE]; UDP-N-acetylglucosamine 4-epimerase (EC 5.1.3.7) [Homo sapiens GALE; Mus musculus Gale; Bacillus subtilis subsp. subtilis str. 168 galE]: UDP-N-acetyl-alpha-D-glucosamine = UDP-N-acetyl-alpha-D-galactosamine
   note: natural substrates
   ids: KEGG R00418; MetaCyc UDP-N-ACETYLGLUCOSAMINE-4-EPIMERASE-RXN; SABIO-RK 873,9890; BRENDA BR201
- UDP-glucose 6-dehydrogenase (EC 1.1.1.22) [Homo sapiens UGDH; Mus musculus Ugdh; Escherichia coli K-12 ugd; Arabidopsis thaliana UGD1, UGD2, UGD3, UGD4; Bacillus subtilis subsp. subtilis str. 168 tuaD, ytcA, ywqF]: UDP-alpha-D-glucose + 2 NAD+ + H2O = UDP-alpha-D-glucuronate + 2 NADH + 2 H+
   note: natural substrates
   ids: KEGG R00286; MetaCyc UGD-RXN; SABIO-RK 784,8582; BRENDA BR29260
- UDP-N-acetylgalactosamine-undecaprenyl-phosphate N-acetylgalactosaminephosphotransferase (EC 2.7.8.40) [Bacillus subtilis subsp. subtilis str. 168 tuaA]; undecaprenyl-phosphate galactose phosphotransferase (EC 2.7.8.6): UDP-N-acetyl-alpha-D-galactosamine + ditrans,octacis-undecaprenyl phosphate = UMP + N-acetyl-alpha-D-galactosaminyl-diphospho-ditrans,octacis-undecaprenol
   note: natural substrates
   ids: MetaCyc RXN-14571; BRENDA BR50681,BS424300
-  (EC 2.7.8.M1): polyisoprenyl-wall teichuronate (B. subtilis 168) + Und-PP-[beta-D-GlcNAc-(1rarr4)]-MurNAc-L-Ala-gamma-D-Glu-meso-DAP-D-Ala-D-Ala + H2O = peptidoglycan-teichuronate complex (B. subtilis 168) + di-trans,octa-cis-undecaprenyl phosphate + di-trans,octa-cis-undecaprenyl diphosphate + H+
   note: natural substrates, generic, polymer
   ids: MetaCyc RXN-18064
-  (EC 2.4.1): UDP-N-acetyl-alpha-D-galactosamine + alpha-D-GalNAc-PP-Und = alpha-D-GalNAc-(1rarr6)-alpha-D-GalNAc-diphospho-ditrans,octacis-undecaprenol + UDP + H+
   note: natural substrates
   ids: MetaCyc RXN-18065
-  (EC 2.4.1): UDP-alpha-D-glucuronate + alpha-D-GalNAc-(1rarr6)-alpha-D-GalNAc-diphospho-ditrans,octacis-undecaprenol = UDP + beta-D-GlcA-(1rarr3)-alpha-D-GalNAc-(1rarr6)-alpha-D-GalNAc-PP-Und + H+
   note: natural substrates
   ids: MetaCyc RXN-18066
-  (EC 2.4.1): UDP-alpha-D-glucuronate + beta-D-GlcA-(1rarr3)-alpha-D-GalNAc-(1rarr6)-alpha-D-GalNAc-PP-Und = UDP + beta-D-GlcA-(1rarr4)-beta-D-GlcA-(1rarr3)-alpha-D-GalNAc-(1rarr6)-alpha-D-GalNAc-PP-Und + H+
   note: natural substrates
   ids: MetaCyc RXN-18067
-  (EC 2.7.8): beta-D-GlcA-(1rarr4)-beta-D-GlcA-(1rarr3)-alpha-D-GalNAc-(1rarr6)-alpha-D-GalNAc-PP-Und = polyisoprenyl-wall teichuronate (B. subtilis 168) + di-trans,octa-cis-undecaprenyl diphosphate + H+
   note: natural substrates, generic, polymer
   ids: MetaCyc RXN-18063
- no enzyme assigned: beta-D-GlcA-(1rarr4)-beta-D-GlcA-(1rarr3)-alpha-D-GalNAc-(1rarr6)-alpha-D-GalNAc-PP-Und = beta-D-GlcA-(1rarr4)-beta-D-GlcA-(1rarr3)-alpha-D-GalNAc-(1rarr6)-alpha-D-GalNAc-PP-Und
   note: natural substrates
   ids: MetaCyc TRANS-RXN-322
Gene names in square brackets are Swiss-Prot proteins with that EC number.